Acetyl adenylate (cpd03566) in ModelSEED biochemistry

formula C12H15N5O8P, charge -1, mass 388.0; SMILES CC(=O)OP(=O)([O-])OC[C@H]1O[C@@H](n2cnc3c(N)ncnc32)[C@H](O)[C@@H]1O; InChIKey UBPVOHPZRZIJHM-WOUKDFQISA-M

Synonyms: 5'-Acetylphosphoadenosine; Ac-AMP; acetyl AMP; acetyl-AMP; acetyladenylate; acetyladenylate (1-)

KEGG C05993; MetaCyc ACETYL_AMP; ChEBI 142453

Formed in:
- Acetyl adenylate [inside] <=> Acetyl adenylate [outside] (rxn31554)
Consumed in:
- CoA + Acetyl adenylate => AMP + Acetyl-CoA + H+ (rxn00176, EC 6.2.1.1)
- PPi + Acetyl adenylate => ATP + Acetate + H+ (rxn00226, EC 6.2.1.1)
- H2O + Acetyl adenylate => AMP + Acetate + 2 H+ (rxn00232, EC 3.6.1.20)
- Acetyl adenylate + cytidine(34) in elongator tRNA(Met) <=> AMP + H+ + N(4)-acetylcytidine(34) in elongator tRNA(Met) (rxn54417)